L-homoserine biosynthesis

Organism: Arabidopsis thaliana
Source: AraCyc 15.0

Identifier: HOMOSERSYN-PWY
Pathway class: Other Amino Acid Biosynthesis
Part of: superpathway of L-isoleucine biosynthesis I; superpathway of L-threonine biosynthesis; superpathway of L-lysine, L-threonine and L-methionine biosynthesis II
Linked pathways: L-homoserine -> L-threonine biosynthesis
Evidence: author statement, experimental
References: PMID 16216875

Summary:
General Background:

The amino-acid L-aspartate is central to the synthesis of several other amino-acids (see superpathway of L-lysine, L-threonine and L-methionine biosynthesis II), amongst those are L-threonine and L-methionine. Both of these compounds are synthesized from L-homoserine via O-phospho-L-homoserine. The pathway presented here shows the conversion of L-aspartate into O-phospho-L-homoserine. Although this pathway is composed of three catalytic steps, in bacteria and plant, the first (EC 2.7.2.4) and third (EC 1.1.1.3) of these steps are catalyzed by a multifunctional enzyme [PMID 16216875].

Reaction steps:
1. L-aspartate + ATP => L-aspartyl-4-phosphate + ADP (EC 2.7.2.4; ASPARTATEKIN-RXN)
   enzyme: aspartate kinase, encoded by AT3G02020.1; evidence: experimental, PMID 11569502
   enzyme: aspartate kinase, encoded by AK-HSDH1 (AT1G31230.1); activated by L-valine, L-serine, L-alanine, L-isoleucine, L-cysteine; inhibited by L-leucine; Km ATP 6500 µM, L-aspartate 2600 µM; evidence: experimental, PMID 16216875
   enzyme: aspartate kinase, encoded by AT3G02020.1; evidence: experimental, PMID 11569502. Note: This is a monofunctional aspartate kinase. The protein lacks the homoserine dehydrogenase domain. The enzyme activity was confirmed by functional complementation of a E. coli aspartate kinase mutant. No additional enzyme information is available.
   enzyme: aspartate kinase, encoded by AK-HSDH2 (AT4G19710.2); activated by L-cysteine, L-alanine, L-isoleucine, L-serine, L-leucine, L-valine; Km L-aspartate 6150 µM, ATP 2200 µM; evidence: experimental, PMID 16216875
   enzyme: aspartate kinase, encoded by AT5G14060.1; evidence: computational
   enzyme: aspartate kinase, encoded by AT5G13280.1; evidence: computational, PMID 9207839
2. H+ + NADPH + L-aspartyl-4-phosphate => NADP+ + phosphate + L-aspartate-semialdehyde (EC 1.2.1.11; ASPARTATE-SEMIALDEHYDE-DEHYDROGENASE-RXN)
   enzyme: aspartate semialdehyde dehydrogenase, encoded by AT1G14810.1; Km NADPH 92 µM; evidence: experimental, PMID 11812229. Note: The recombinant Arabidopsis ASDH showed cooperative behavior for aspartyl-4-phosphate with a K(0.5) value of 37 uM.
3. L-aspartate-semialdehyde + NAD(P)H + H+ => L-homoserine + NAD(P)+ (EC 1.1.1.3; HOMOSERDEHYDROG-RXN)
   enzyme: homoserine dehydrogenase, encoded by AT5G21060.2; located in cytosol; evidence: computational
   enzyme: homoserine dehydrogenase, encoded by AK-HSDH2 (AT4G19710.2); inhibited by L-cysteine; Km L-aspartate-semialdehyde 311 µM; evidence: experimental, PMID 16216875
   enzyme: homoserine dehydrogenase, encoded by AK-HSDH1 (AT1G31230.1); inhibited by L-cysteine; Km L-aspartate-semialdehyde 290 µM; evidence: experimental, PMID 16216875

Genes (7): AK3, AK-HSDH I, AK-HSDH II, CARAB-AK-LYS, AK-LYS1, AT1G14810, AT5G21060
